Organism: Homo sapiens

Regulation collected from pathway and interaction resources:
- CSF2 (Granulocyte-macrophage colony-stimulating factor) activates [this gene product] [CellCall, CellTalkDB, DIP, Fantom5, HPMR, Lit-BM-17, Ramilowski2015, SIGNOR, SignaLink3, Wang, connectomeDB2020, iTALK; PMID 11091218, 16720384, 11468284, 7691413, 9187659, 16492764, 23331499]
- CSF3 (Granulocyte colony-stimulating factor) activates [this gene product] [CellCall, CellChatDB, CellPhoneDB, CellTalkDB, DIP, DLRP, EMBRACE, Fantom5, Guide2Pharma, HINT, HPRD, ICELLNET, KEGG, KEGG-MEDICUS, Kirouac2010, Ramilowski2015, SIGNOR, SPIKE, SignaLink3, Wang, connectomeDB2020, iTALK, scConnect; PMID 10364174, 16492764, 10537111, 15676205, 23331499]
- CSF1 (Macrophage colony-stimulating factor 1) activates [this gene product] [SIGNOR, SignaLink3; PMID 16492764, 23331499]
- HCK (Tyrosine-protein kinase HCK) activates [this gene product] [HPRD, PhosphoPoint, PhosphoSite, SIGNOR, iPTMnet, phosphoELM; PMID 9790917, 8547634]
- SOCS3 (Suppressor of cytokine signaling 3) activates (majority of sources) or inhibits [this gene product] [HPRD, InnateDB, SPIKE, Wang; PMID 12133942, 17312100]
- CEBPA (CCAAT/enhancer-binding protein alpha) activates [this gene product] [KEGG, SPIKE; PMID 15676205]
- ELANE (Neutrophil elastase) activates [this gene product] [HPRD, Wang; PMID 14587040]
- JAK1 (Tyrosine-protein kinase JAK1) acts on [this gene product] [HPRD, PhosphoPoint; PMID 7512720]
- JAK2 (Tyrosine-protein kinase JAK2) acts on [this gene product] [HPRD, PhosphoPoint; PMID 7775438]
- LCK (Tyrosine-protein kinase Lck) acts on [this gene product] [HPRD, PhosphoPoint; PMID 9790917]
- LYN (Tyrosine-protein kinase Lyn) acts on [this gene product] [HPRD, PhosphoPoint; PMID 8197119]
- SPI1 (Transcription factor PU.1) acts on [this gene product] [KEGG, SPIKE; PMID 8695841]
- SYK (Tyrosine-protein kinase SYK) acts on [this gene product] [HPRD, PhosphoPoint; PMID 8197119]
- Signalling regulators without a cited paper, each inhibits [this gene product]: CBL, CBLB, CBLC, PTPN6, SOCS1, SOCS2, SOCS4, SOCS5, SOCS7 [Wang]
- Signalling regulators without a cited paper, each activates [this gene product]: EPO, GH1, GH2, LEP, PRL, THPO [KEGG-MEDICUS]
- CEBPA (CCAAT/enhancer-binding protein alpha) induces transcription of [this gene product] [ExTRI, GOA, KEGG, NTNU.Curated, PAZAR, RegNetwork, TRED, TRRUST, DoRothEA confidence A; PMID 10233885, 10453008, 11753385, 11830484, 11978795, 17082780, 20864248, 8695841]
- SPI1 (Transcription factor PU.1) induces transcription of [this gene product] [ARACNe-GTEx, DoRothEA-A, ExTRI, IntAct, KEGG, PAZAR, RegNetwork, TFactS, TRED, TRRUST, DoRothEA confidence A; PMID 10453008, 20864248, 7964503, 8695841]
- CEBPB (CCAAT/enhancer-binding protein beta) induces transcription of [this gene product] [ENCODE-proximal, GEREDB, RegNetwork, TRED, TRRUST, DoRothEA confidence A; PMID 10453008, 20659895]
- CEBPE (CCAAT/enhancer-binding protein epsilon) induces transcription of [this gene product] [GOA; PMID 10233885]
- ETS1 (Protein C-ets-1) induces transcription of [this gene product] [RegNetwork, TRED, TRRUST, DoRothEA confidence A; PMID 7964503]
- ETS2 (Protein C-ets-2) induces transcription of [this gene product] [RegNetwork, TRED, TRRUST, DoRothEA confidence A; PMID 7964503]
- MYB (Transcriptional activator Myb) represses transcription of [this gene product] [TRRUST, DoRothEA confidence D; PMID 7964503]
- Small molecules without a cited paper, each acts on [this gene product]: 11707110, 24821094, 25126798, 3062316, 5291 [CancerDrugsDB]
- Phosphorylation at Tyr752 by HCK [HPRD, KEA, SIGNOR; PMID 9790917]
- Phosphorylation at Tyr779 by HCK [HPRD, KEA, PhosphoSite, phosphoELM; PMID 9790917]
- Phosphorylation at Tyr787 by HCK [HPRD, KEA, SIGNOR; PMID 8547634, 9790917]
- Phosphorylation at Tyr814 by HCK [HPRD, KEA, PhosphoSite, phosphoELM; PMID 8547634, 9790917]
- Binding partners, no direction known: GRB2 [HINT, HPRD, Lit-BM-17; PMID 14557262, 17001306, 9824671]; SHC1 [HINT, HPRD, Lit-BM-17; PMID 14557262, 17001306, 9824671]

Intercellular roles and location: adhesion, cell adhesion, cell surface, ecm, extracellular, intracellular, ligand, plasma membrane, plasma membrane transmembrane, receptor, secreted, transmembrane, transmembrane predicted
SignaLink pathways: JAK/STAT

Target: CSF3R
Identifier: Q99062
Protein name: Granulocyte colony-stimulating factor receptor